MNXR118552: (R)-amidase

Reaction: (3R)-piperidine-3-carboxamide + H2O = (3R)-piperidine-3-carboxylate + NH4(+)
Mass and charge balanced.
EC numbers: 3.5.1.100 ((R)-amidase)

The same reaction in each source database:
- MetaCyc RXN-14173: (R)-piperidine-3-carboxamide + H2O => (R)-nipecotate + ammonium
- Rhea 27574: (3R)-piperidine-3-carboxamide + H2O = (3R)-piperidine-3-carboxylate + NH4(+)
- ModelSEED rxn44615: H2O + (R)-piperidine-3-carboxamide = NH3 + (-)-nipecotate
